Domperidone
Mus musculus, Comparative Toxicogenomics Database, MeSH D004294

Domperidone binds to protein:
- Drd1, Drd2 (PMID 12673668)

Interactions in context:
- Domperidone inhibits the reaction [Indomethacin results in increased expression of CXCL1 mRNA] (PMID 21691039)
- Domperidone inhibits the reaction [Indomethacin results in increased expression of CXCL2 mRNA] (PMID 21691039)
- Cyclosporine promotes the reaction [Domperidone binds to DRD1 protein] (PMID 12673668)
- Cyclosporine promotes the reaction [Domperidone binds to DRD2 protein] (PMID 12673668)
- Domperidone inhibits the reaction [Indomethacin results in increased activity of MPO protein] (PMID 21691039)
- Domperidone inhibits the reaction [Indomethacin results in increased expression of NOS2 mRNA] (PMID 21691039)
